Curated chemical-gene interactions, Comparative Toxicogenomics Database
Organism: Mus musculus

Interactions in context:
- [CYP2E1 protein affects the metabolism of 1,4-dioxane] which affects the abundance of the compound (PMID 39192018)

Compound: beta-hydroxyethoxyacetic acid (MeSH C018968)
